RHEA:71339: L-tyrosine(out) + chloride(out) + 2 Na(+)(out) = L-tyrosine(in) + chloride(in) + 2 Na(+)(in)

Participants:
- L-tyrosine [L-tyrosine zwitterion] (outside): CHEBI:58315; formula C9H11NO3, charge 0; SMILES [NH3+][C@@H](Cc1ccc(O)cc1)C(=O)[O-]
- chloride (outside): CHEBI:17996; formula Cl, charge -1; SMILES [Cl-]
- 2 x Na(+) [sodium(1+)] (outside): CHEBI:29101; formula Na, charge 1; SMILES [Na+]
- L-tyrosine [L-tyrosine zwitterion] (inside): CHEBI:58315; formula C9H11NO3, charge 0; SMILES [NH3+][C@@H](Cc1ccc(O)cc1)C(=O)[O-]
- chloride (inside): CHEBI:17996; formula Cl, charge -1; SMILES [Cl-]
- 2 x Na(+) [sodium(1+)] (inside): CHEBI:29101; formula Na, charge 1; SMILES [Na+]
Reaction SMILES (left to right): [NH3+][C@@H](CC1=CC=C(O)C=C1)C(=O)[O-].[Cl-].[Na+].[Na+]>>[NH3+][C@@H](CC1=CC=C(O)C=C1)C(=O)[O-].[Cl-].[Na+].[Na+]
Status: approved, transport across a membrane, chemically balanced.

Enzymes curated in Swiss-Prot (2 proteins, 2 organisms):
- Homo sapiens (Human): SLC6A14, Sodium- and chloride-dependent neutral and basic amino acid transporter B(0+) (Q9UN76; experimental; PMID:10446133)
- Mus musculus (Mouse): Slc6a14, Sodium- and chloride-dependent neutral and basic amino acid transporter B(0+) (Q9JMA9; by similarity)

Literature: PMID:10446133
